AGX1 (SGD:S000001864)
GO-CAM causal activity model. Organism: Saccharomyces cerevisiae S288C.

Annotated activities:
- AGX1 has L-alanine:glyoxylate transaminase activity [PMID 14745783]
- AGX1 acts in glycine biosynthetic process [PMID 16226833]
Other statements:
- AGX1 (located in cytosol) [PMID 26928762]
- AGX1 (located in mitochondrion) [PMID 24769239]